A KEGG ortholog group

Functional classification:
KEGG Orthology (KO) > Brite Hierarchies > Protein families: signaling and cellular processes > Transporters
Transporters > Other transporters > Others

The ortholog described above: phosphatidylinositol/phosphatidylcholine transfer protein
KEGG ortholog K26544
Symbol: SEC14, SEC14L

Genes in model organisms:
Homo sapiens (human): SEC14L2, SEC14L3, SEC14L4, SEC14L1, SEC14L6, SEC14L5
Mus musculus (house mouse): Sec14l4, Sec14l3, Sec14l5, Sec14l2, Sec14l1
Drosophila melanogaster (fruit fly): CG13893, retm
Caenorhabditis elegans (nematode): ctg-1, T23G5.2
Saccharomyces cerevisiae (budding yeast): SFH1, SEC14, PDR16, PDR17
Arabidopsis thaliana (thale cress): AT1G19650, AT1G22180, AT1G55690, AT1G55840, AT1G75370, AT2G16380, AT2G18180, AT2G21520, SFH3, AT3G24840, AT4G08690, COW1, SFH12, AT4G36640, AT4G39170, SEC14, AT5G47510, AT5G47730, AT5G56160
Rattus norvegicus (rat): Sec14l2, Sec14l5, Sec14l1, Sec14l4, Sec14l3
Danio rerio (zebrafish): si:dkey-237i9.1, sec14l1, sec14l8, sec14l7
Schizosaccharomyces pombe (fission yeast): pdr16, spo20
Oryza sativa japonica (Japanese rice): 4326204, P0421H07.5, 4328208, 4328209, 4328643, 4329236, 4330561, 4330749, 4333953, 4339494, 4341483, 4343145, 4345327, 4345931, 4346537, 4347394, 4348005

Cross-references:
GO: 0008526 0008525
TC: 9.B.17.2

References:
Bankaitis VA et al. The Saccharomyces cerevisiae SEC14 gene encodes a cytosolic factor that is required for transport of secretory proteins from the yeast Golgi complex. J Cell Biol 108:1271-81 (1989) PMID:2466847
van den Hazel HB et al. PDR16 and PDR17, two homologous genes of Saccharomyces cerevisiae, affect lipid biosynthesis and resistance to multiple drugs. J Biol Chem 274:1934-41 (1999) PMID:9890948
Ribeiro FM et al. SEC14-like protein 1 interacts with cholinergic transporters. Neurochem Int 50:356-64 (2007) doi:10.1016/j.neuint.2006.09.010
